GRS1 (SGD:S000000325)
GO-CAM causal activity model. Organism: Saccharomyces cerevisiae S288C.

Annotated activities:
- GRS1 has glycine-tRNA ligase activity [direct assay, mutant phenotype: PMID 10874035, PMID 21877692]
- GRS1 acts in DNA-templated transcription termination [mutant phenotype: PMID 10224248]
Other statements:
- GRS1 (located in cytoplasm) [mutant phenotype: PMID 10874035]
- GRS1 (located in mitochondrion) [high throughput direct assay: PMID 14576278]
- GRS1 (located in mitochondrion) [high throughput direct assay: PMID 16823961]
- GRS1 (located in mitochondrion) [high throughput direct assay: PMID 24769239]
- GRS1 (located in mitochondrion) [mutant phenotype: PMID 10874035]